Propanil
Danio rerio, Comparative Toxicogenomics Database, MeSH D011411

Interactions in context:
- Propanil inhibits the reaction [[6-fluorotestosterone co-treated with Norgestrel] binds to and results in increased activity of AR protein] (PMID 33049310)
- Propanil binds to and results in increased activity of ESR2B protein (PMID 33049310)
- Propanil binds to and results in decreased activity of THRAA protein (PMID 33049310)

Effects on cell and tissue processes:
- Propanil affects blood coagulation, in Embryonic Structures, Blood (PMID 24992288)
